Curated chemical-gene interactions, Comparative Toxicogenomics Database
Organism: Sepia officinalis

The compound results in increased activity of protein:
- TYR (PMID 10748137)

Compound: 8-bromocyclic GMP (MeSH C016276)
